Spermidine biosynthesis in Korarchaeum cryptofilum (strain OPF8)

Class: Amine and polyamine biosynthesis

Sub-pathway: spermidine from putrescine
Step 1 of 1: Polyamine aminopropyltransferase, gene speE (Kcr_0955), UniProt B1L5H2, EC 2.5.1.16
  S-adenosyl 3-(methylsulfanyl)propylamine + putrescine = S-methyl-5'-thioadenosine + spermidine + H(+) [RHEA:12721]
  Location: Cytoplasm
  Function: Catalyzes the irreversible transfer of a propylamine group from the amino donor S-adenosylmethioninamine (decarboxy-AdoMet) to putrescine (1,4-diaminobutane) to yield spermidine.
  Evidence for the pathway: by sequence model
